# MYB24 regulon

Organism: Arabidopsis thaliana
Source: ATRM (Arabidopsis Transcriptional Regulatory Map)

Activated targets (1):
- MYB108 (AT3G06490), myb domain protein 108: PMID 19091873

Regulator gene: AT5G40350, myb domain protein 24
